Organism: Aspergillus terreus var. terreus ATCC 20542
Core enzymes: NRPS

Genes, in cluster order
- tzpA (QMS79067.1; 2510 aa, -): nonribosomal peptide synthetase TzpA
- tzpB (QMS79068.1; 420 aa, -): indoleamine 2,3-dioxygenase TzpB

References: PMID 32843555, doi:10.1128/mBio.01691-20

The cluster makes terreazepine (FunBGCs FBGC00162).